Promising therapeutic effects of metformin on metabolic reprogramming of cancer-associated fibroblasts in solid tumors
The promising therapeutic effects of metformin on metabolic reprogramming of cancer-associated fibroblasts in solid tumors. Samaneh Mostafavi, et al. Cell Mol Biol Lett. 2022;27:58. PMC9308248, F3

Metformin and oncosignaling pathways. The main anti-proliferative effect of metformin depends on inhibition of mTORC1. Inhibition of mitochondrial complex I by metformin and decreased ATP/AMP ratio activates the LKB1/AMPK pathway. AMPK is one of the main inhibitors of mTOR by activating TSC1/2 and downregulates mTORC1. However, the PI3K/AKT/mTOR axis is also inhibited by metformin (AMPK-independent manner). Although increased nutrients, such as amino acids and glucose, activate proliferation via mTOR activation, lack of metabolites inhibits cellular growth and division (not shown). GDP Guanosine-5′-diphosphate, GLUT glucose transporter, GTP Guanosine-5′-triphosphate, mTOR mammalian target of rapamycin

Candidate Homo sapiens genes, from OCR of the figure and alias matching: MLST8, DEPTOR, RHEB, TSC2, TSC1
Candidate Mus musculus genes, from OCR of the figure and alias matching: Mlst8, Deptor, Mtor, Hif1a, ras, Rheb, Tsc2, Tsc1, Rictor
